Decoding the significance of TERT gene in Polycystic Ovary Syndrome: From molecular mechanisms to emerging diagnostic and therapeutic strategies
Decoding the significance of TERT gene in Polycystic Ovary Syndrome: From molecular mechanisms to emerging diagnostic and therapeutic strategies. Piyush Jagdish Balgote, et al. J Ovarian Res. 2026;19(NA). PMC13101303, F8

An illustration showing TERT-regulated Pathways in PCOS (The figure illustrates how TERT impacts adipogenesis (PPARG), insulin signaling (INSR–IRS1–PI3K/AKT), cell cycle progression, and estrogen/androgen production (CYP17A1, CYP19A1), all of which are factors in the hormonal imbalance that characterizes PCOS)

Automatic matches of the figure's words to Homo sapiens gene names (unchecked): CCND2, INSR, PPARG, IMPACT, TERT, IRS1, CYP19A1, CYP17A1
